# Delta7,24-Cholestadien-3beta-ol
KEGG compound C05104

Properties
* Formula: C27H44O
* Exact mass: 384.3392
* Mol weight: 384.64

Classification
* Lipids > ST  Sterol lipids > ST01 Sterols > ST0101 Cholesterol and derivatives

Cross-references
* PubChem: 7532
* KNApSAcK: C00023748
* NIKKAJI: J1.827.639I
